Type: protein
Organism: Homo sapiens

Curated causal relations that act on it:
- SRC (Proto-oncogene tyrosine-protein kinase Src) up-regulates the activity of [this protein] by phosphorylation at Tyr1149 (CTQPRPNyASNFSVI), Tyr412 (KGDLDISyITSRIAV).
  Evidence (PMID 28135906; in vitro): [this protein] is phosphorylated by c-Src and translocated from the centrosome to chromatin at the end of telophase. Cyclin G-associated kinase ([this protein]) harbors a consensus phosphorylation motif (Y412) for c-Src; however, its physiological significance remains elusive. Here, we show that [this protein] is phosphorylated by c-Src not only at Y412 but also at Y1149.

Regulated entity: GAK
Identifier: O14976
Protein name: Cyclin-G-associated kinase